Reaction: H2O + Glutarimide <-> Glutaramate (SABIO-RK)

Blastobacter sp.: maleimide hydrolase (EC 3.5.2.16).
  Glutarimide + H2O => Glutaramate; rate law Michaelis-Menten; pH 7.5, 30 °C; Km(Glutarimide) 0.0045 M, concentration(Glutarimide) 0 to 0.02 M, Vmax/Km(Glutarimide) 3.667 l g^-1 s^-1, Vmax 0.01667 mol s^-1 g^-1